GML (Homo sapiens): relations recorded in Comparative Toxicogenomics Database
This database curates links between chemicals and genes. Its gene-to-gene pairs are inferred by rule, often only because both genes are linked to the same chemical, so the cited papers may not show a direct effect.

GML is affected by (S)-naringenin [PMID 36235125]; CGP 52608 [PMID 28238834]; benzo[a]pyrene [PMID 27901495]; bisphenol A [PMID 36235125, 36982678]; gold molecular entity [PMID 34973136]; quercetin [PMID 36982678]; valproic acid [PMID 29154799].
GML is in a complex with RORA.